Pathway figure: Bacterial interference with canonical NFKB signalling
Paper: Bacterial interference with canonical NFκB signalling. Mona Johannessen, et al. Microbiology. 2013 Oct;159(Pt 10):2001-2013. PMC3799228, Fig. 1
Possible Homo sapiens genes, matched automatically to the figure's text: TLR6, TLR3, TLR10, NFKB1, IL1R1, RELA, TNFRSF1A, IKBKG, REL, TRG, RIPK2, NFKB2, IKBKB, TLR7, TRB, TLR5, TRA, TRD, TLR2, TLR8, RELB, TLR4, CHUK, TLR1, TLR9

Caption: Activation of the canonical signalling pathway to NFκB results in nuclear translocation of the transcription factor. NFκB is sequestered in the cytosol in resting cells due to binding to IκB. IκB can be degraded (illustrated by the red cross) upon signalling from the activated NEMO/IKKα/IKKβ complex (IKK complex). The IKK complex can be activated by various stimuli that engage the TCR, TLRs, IL-1R, TNFR and NLRs.
